MNXR175456: alpha-(1->2)-L-fucosyltransferase

Reaction: GDP (MNXM1103285) + a III2-alpha-fucosyllactotetraosylceramide (MNXM18629) = GDP-L-fucose (MNXM1364175) + Lactotetraosylceramides (MNXM527864)
Not balanced or not checked.
Compounds:
- GDP (MNXM1103285; chebi:58189), C10H12N5O11P2, charge -3, SMILES NC1=NC2=C(N=CN2[C@@H]2O[C@H](COP(=O)([O-])OP(=O)([O-])[O-])[C@@H](O)[C@H]2O)C(=O)N1
- a III2-alpha-fucosyllactotetraosylceramide (MNXM18629; metacycM:III2-a-Fucosyllactotetraosylceramides), C51H89N2O27*, charge 0, SMILES [*]C(=O)N[C@@H](CO[C@@H]1O[C@H](CO)[C@@H](O[C@@H]2O[C@H](CO)[C@H](O)[C@H](O[C@@H]3O[C@H](CO)[C@@H](O)[C@H](O[C@@H]4O[C@H](CO)[C@H](O)[C@H](O)[C@H]4O[C@H]4O[C@@H](C)[C@@H](O)[C@@H](O)[C@@H]4O)[C@H]3NC(C)=O)[C@H]2O)[C@H](O)[C@H]1O)[C@H](O)/C=C/CCCCCCCCCCCCC
- GDP-L-fucose (MNXM1364175; chebi:17009), C16H25N5O15P2, charge 0, SMILES C[C@@H]1OC(OP(=O)(O)OP(=O)(O)OC[C@H]2O[C@@H](N3C=NC4=C3N=C(N)NC4=O)[C@H](O)[C@@H]2O)[C@@H](O)[C@H](O)[C@@H]1O
- Lactotetraosylceramides (MNXM527864; seedM:cpd27395), C45H79N2O23*, charge 0, SMILES [*]C(=O)N[C@@H](CO[C@@H]1O[C@H](CO)[C@@H](O[C@@H]2O[C@H](CO)[C@H](O)[C@H](O[C@@H]3O[C@H](CO)[C@@H](O[C@@H]4O[C@H](CO)[C@H](O)[C@H](O)[C@H]4O)[C@H](O)[C@H]3NC(C)=O)[C@H]2O)[C@H](O)[C@H]1O)[C@H](O)/C=C/CCCCCCCCCCCCC
EC numbers: 2.4.1.69 (type 1 galactoside alpha-(1,2)-fucosyltransferase)

The same reaction in each source database:
- ModelSEED rxn19748 (alpha-(1->2)-L-fucosyltransferase; GALACTOSIDE-2-L-FUCOSYLTRANSFERASE-RXN.c; GDP fucose-lactose fucosyltransferase; GDP-L-fucose:lactose fucosyltransferase; GDP-beta-L-fucose:beta-D-galactosyl-(1->3)-N-acetyl-beta-D-glucosaminyl-(1->3)-beta-D-galactosyl-(1->4)-beta-D-glucosyl-(1<->1)-ceramide 2-alpha-L-fucosyltransferase; GDP-beta-L-fucose:beta-D-galactosyl-R 2-alpha-L-fucosyltransferase; H-gene-encoded beta-galactoside alpha1->2fucosyltransferase; alpha-2-L-fucosyltransferase; alpha-2-fucosyltransferase; beta-galactoside alpha1->2fucosyltransferase; blood group H alpha-2-fucosyltransferase; blood-group substance H-dependent fucosyltransferase; galactoside 2-alpha-L-fucosyltransferase; guanosine diphospho-L-fucose-lactose fucosyltransferase; guanosine diphosphofucose-beta-D-galactosyl-alpha-2-L-fucosyltransferase; guanosine diphosphofucose-galactoside 2-L-fucosyltransferase; guanosine diphosphofucose-galactosylacetylglucosaminylgalactosylglucosylceramide alpha-L-fucosyltransferase; guanosine diphosphofucose-glycoprotein 2-alpha-L-fucosyltransferase; guanosine diphosphofucose-glycoprotein 2-alpha-fucosyltransferase; guanosine diphosphofucose-lactose fucosyltransferase; secretor-type beta-galactoside alpha1->2fucosyltransferase): GUANOSINE_DIPHOSPHATE_FUCOSE + Lactotetraosylceramides = GDP + III2-a-Fucosyllactotetraosylceramides
